Schematic diagram
New insights into the efficient secretion of foreign protein in Bacillus subtilis via Ribo-seq and RNA-seq integrative analyses. Huabiao Miao, et al. BMC Microbiol. 2024;24(NA). PMC11665238, F9

Schematic diagram. A schematic showing the main regulatory mechanism for the efficient expression of foreign genes in B. subtilis: obtaining more favourable nutrient resources and living conditions on the basis of cell chemotaxis, supplying a biochemical reaction network dominated by the central metabolic pathway, maximizing nutrient utilization, and improving the target product

Possible Homo sapiens genes, matched automatically to the figure's text: ACSS2, CRIP3, FLII, CDK13, OVOL2, SLC4A11, PCCB, TRIM54, ATP8A2, CIAO3
